(indol-3-yl)acetyl-L-aspartate hydrolase
EC 3.5.1.134
Class: Hydrolases > Acting on carbon-nitrogen bonds, other than peptide bonds > In linear amides
Systematic name: (indol-3-yl)acetyl-L-aspartate amidohydrolase
Also called: indole-3-acetyl-L-aspartate hydrolase; iaaspH (gene name)

Reaction
* (indol-3-yl)acetyl-L-aspartate + H2O = (indol-3-yl)acetate + L-aspartate

Reactions in KEGG
* (Indol-3-yl)acetyl-L-aspartate + H2O <=> Indole-3-acetate + L-Aspartate (R12513)

Substrates
* (indol-3-yl)acetyl-L-aspartate; H2O

Products
* (indol-3-yl)acetate; L-aspartate

Comment
* The enzyme, isolated from the bacterium Pantoea agglomerans, is specific for its substrate and does not act efficiently on other indole-3-acetate conjugates.

Orthologs
* indole-3-acetyl-L-aspartate hydrolase (iaaH, K25379)

History
* EC 3.5.1.134 created 2019

References
* Chou JC et al. Partial Purification and Characterization of an Inducible Indole-3-Acetyl-L-Aspartic Acid Hydrolase from Enterobacter agglomerans. Plant Physiol 112:1281-1287 (1996) PMID:12226446
* Chou JC et al. The gene for indole-3-acetyl-L-aspartic acid hydrolase from Enterobacter agglomerans: molecular cloning, nucleotide sequence, and expression in Escherichia coli. Mol Gen Genet 259:172-8 (1998) PMID:9747708
